Pathway figure: The Tim-3–galectin-9 pathway regulates both intracellular AML cell survival signaling and immune escape
Paper: Biochemical mechanisms implemented by human acute myeloid leukemia cells to suppress host immune surveillance. Inna M. Yasinska, et al. Cell Mol Immunol. 2018 Nov;15(11):989-991. PMC6207652, F2
Text mining of the figure suggests these Homo sapiens genes: IL2, TH, ADGRL1, HAVCR2, ETFA, SUGCT
